Increase, intracellular calcium
Key event 1339, AOP-Wiki

Level of organisation: Cellular
Cell type: cell
Organ: brain
Component: process calcium amount (VT:0010499), object calcium(2+) (CHEBI:29108), action increased
Upstream events: Increase, inositol triphosphate; Activation of mitogen-activated protein kinase kinase, extracellular signal-regulated kinase 1/2
Downstream events: Activate, calmodulin; Disruption, neurotransmitter release; Apoptosis; Increase, Mitochondrial dysfunction
Taxa (evidence): Rattus norvegicus (moderate), Homo sapiens (moderate)
Life stages: Adult, reproductively mature (moderate), Birth to < 1 month (moderate)
Sex: Mixed (moderate)

Part of:
- Network of SSRIs (selective serotonin reuptake inhibitors) (AOP 214, as key event)
- SSRI (Selective serotonin reuptake inhibitor) to hypertension (AOP 226, as key event)
- Activation of MEK-ERK1/2 leads to deficits in learning and cognition via disrupted neurotransmitter release (AOP 499, as key event)
- Activation of MEK-ERK1/2 leads to deficits in learning and cognition via ROS and apoptosis (AOP 500, as key event)

How it works:
Calcium is arguably the most versatile and important intracellular messenger in neurons (Berridge et al., 2000). Interestingly, although calcium may often promote neuronal death, it can also activate pathways that promote survival. For example, calcium can promote survival through a pathway involving activation of protein kinase B (PKB/Akt) by calcium/calmodulin-dependent protein kinase (Yano et al., 1998). Calcium is a prominent regulator of cellular responses to stress, activating transcription through the cyclic-AMP response element-binding protein (CREB), which can promote neuron survival in experimental models of developmental cell death (Hu et al., 1999). Calcium can also activate a rapid neuroprotective signalling pathway in which the calcium-activated actin-severing protein gelsolin induces actin depolymerization, resulting in suppression of calcium influx through membrane NMDA (N-methyl-d-aspartate) receptors and voltage-dependent calcium channels (Furukawa et al., 1997). This may occur through intermediary actin-binding proteins that interact with NMDA receptor and calcium channel proteins. Finally, signals such as calcium and secreted amyloid precursor protein-α (sAPP-α), which increase cyclic GMP production, can induce activation of potassium channels and the transcription factor NF-κB, and thereby increase resistance of neurons to excitotoxic apoptosis (Furukawa et al., 1996).

How it is measured or detected:
An increase in [Ca2+]i was measured using Fluo3 AM as an indicator dye after the addition of metals (single or in mixture) to the culture wells following an optimized protocol (Arey et al., 2022). The fluorescent signals were read by fluorescence imaging plate reader Synergy HT (BioTek, Winooski, VT) (Rai and others 2010).
Briefly, Ca2+ levels in human astrocytes were monitored by fluorescence microscopy using the Ca2+ indicator fluo-4. Slices were incubated with fluo-4-AM (2–5 µL of 2 mM dye were dropped over the tissue, attaining a final concentration of 2–10 µM and 0.01% of pluronic) and Sulforhodamine 101 (100 µM) for 30–60 min at room temperature (Navarrete and others 2013). In these conditions, most of the Fluo-4-loaded cells were astrocytes as indicated by their SR101 staining (Nimmerjahn et al., 2004; Dombeck et al., 2007; Kafitz et al., 2008; Takata and Hirase 2008), and confirmed in some cases by their electrophysiological properties. Astrocytes were imaged with an Olympus FV300 laser-scanning confocal microscope or a CCD camera (Retiga EX) attached to the Olympus BX50WI microscope (Navarrete and others 2013).
Diversity of endogenous Ca2+ activity in a mature hippocampal astrocyte in situ: Ca2+ signals in cell body and processes are different. (A) Cumulative Ca2+ activity recorded in an astrocyte over a 165 s period revealed by the calcium indicator Fluo4-AM. The visible boundaries of the astrocyte are shown in white. Note the different intensities of spatially-
confined local activity in the astrocyte cell body (s), primary process (p1) stemming from the soma and secondary processes (p2) branching from a primary process. Intensity of the
normalized cumulative activity is expressed in arbitrary units (a.u.) and shown in pseudocolour, from dark (lowest) to white (highest). (B) Frequency map of the Ca2+ activity in the astrocyte during the 165 s period as in A. Activity is measured in individual pixels, expressed in mHz and color-coded from black (never active) to dark red (frequently active). Most of the activity is within the white boundaries and the most frequently active pixels are in defined small regions (arrowheads) of the primary and secondary processes (30 mHz), whereas pixels of the soma are less active (~10 mHz) (Volterra et al., 2014).
Free intracellular calcium ions were measured using the fluorescent calcium indicator FLUO-3/AM (Molecular probes, Eugene, OR, USA). Cells (4 × 104 cells/cm2) were seeded in 24-well plates for 24 h to reach 60%–70%, and then treated for 24 h with As(III) (0.5 and 1 mg/l), or coexposed to As(III) (1 mg/l) and F (2.5, 5, and 10 mg/l). After treatment, supernatant was collected and combined with trypsinized cells. Pelleted samples were resuspended in 500 μl of FLUO-3/AM (4 μmol/l) and incubated at 37 °C for 30 min. After centrifugation, cells were washed with HBSS (Hank's Buffered Salt Solution, Sigma), made up to 400 μl with HBSS and analyzed by flow cytometry. The signal from FLUO-3/AM bound to Ca2+ was recorded using the Fl-1 channel (Rocha et al., 2011).
Fluo-4/AM was used as an intracellular free Ca2+ fluorescent probe to analyze [Ca2+]i in Cd-exposed cerebral cortical neurons. In short, the harvested cells were incubated with Fluo-4/AM (5 µmol/L final concentration) for 30 min at 37°C in the dark, washed with PBS, and analyzed on a BD-FACS Aria flow cytometry. Intracellular [Ca2+]i levels were represented by fluorescent intensity. Fluorescent intensity was recorded by excitation at 494 nm and emission at 516 nm. The data were analyzed by Cell Quest program (Becton Dickinson), and the mean fluorescence intensity was obtained by histogram statistics (Yuan et al., 2013).

References:
Arey BJ Seethala R Ma Z Fura A Morin J Swartz J Vyas V Yang W Dickson JK JrFeyen JH A novel calcium-sensing receptor antagonist transiently stimulates parathyroid hormone secretion in vivo Endocrinology 2005 146 2015 2022
Asit Rai and others, Characterization of Developmental Neurotoxicity of As, Cd, and Pb Mixture: Synergistic Action of Metal Mixture in Glial and Neuronal Functions, Toxicological Sciences, Volume 118, Issue 2, December 2010, Pages 586–601, https://doi.org/10.1093/toxsci/kfq266
Berridge, M. J., Lipp, P. & Bootman, M. D. The versatility and universality of calcium signaling. Nature Rev. Mol. Cell Biol. 1, 11– 21 (2000).
Dombeck DA, Khabbaz AN, Collman F, Adelman TL, Tank DW. Imaging large-scale neural activity with cellular resolution in awake, mobile mice, Neuron, 2007, vol. 56 (pg. 43-57)
Furukawa, K. et al. The actin-severing protein gelsolin modulates calcium channel and NMDA receptor activities and vulnerability to excitotoxicity in hippocampal neurons. J. Neurosci. 17, 8178– 8186 (1997).
Furukawa, K., Barger, S. W., Blalock, E. M. & Mattson, M. P. Activation of K+ channels and suppression of neuronal activity by secreted β-amyloid-precursor protein. Nature 379, 74–78 (1996).
Hu, S. C., Chrivia, J. & Ghosh, A. Regulation of CBP-mediated transcription by neuronal calcium signaling. Neuron 22, 799– 808 (1999).
Kafitz KW, Meier SD, Stephan J, Rose CR. Developmental profile and properties of sulforhodamine 101-labeled glial cells in acute brain slices of rat hippocampus, J Neurosci Methods, 2008, vol. 169 (pg. 84-92)
Marta Navarrete and others, Astrocyte Calcium Signal and Gliotransmission in Human Brain Tissue, Cerebral Cortex, Volume 23, Issue 5, May 2013, Pages 1240–1246, https://doi.org/10.1093/cercor/bhs122
Nimmerjahn A, Kirchhoff F, Kerr JN, Helmchen F. Sulforhodamine 101 as a specific marker of astroglia in the neocortex in vivo, Nat Methods, 2004, vol. 1 (pg. 31-37)
R.A. Rocha, J.V. Gimeno-Alcañiz, R. Martín-Ibañez, J.M. Canals, D. Vélez, V. Devesa, Arsenic and fluoride induce neural progenitor cell apoptosis, Toxicology Letters, Volume 203, Issue 3, 2011, Pages 237-244, ISSN 0378-4274, https://doi.org/10.1016/j.toxlet.2011.03.023.
Takata N, Hirase H. Cortical layer 1 and layer 2/3 astrocytes exhibit distinct calcium dynamics in vivo., PLoS ONE, 2008, vol. 3 pg. e2525
Volterra, Andrea, Nicolas Liaudet, and Iaroslav Savtchouk. "Astrocyte Ca2+ signalling: an unexpected complexity." Nature Reviews Neuroscience 15.5 (2014): 327-335.
Yano, S., Tokumitsu, H. & Soderling, T. R. Calcium promotes cell survival through CaM-K kinase activation of the protein-kinase-B pathway. Nature 396, 584–587 (1998).
Yuan Y, Jiang C-y, Xu H, Sun Y, Hu F-f, Bian J-c, et al. (2013) Cadmium-Induced Apoptosis in Primary Rat Cerebral Cortical Neurons Culture Is Mediated by a Calcium Signaling Pathway. PLoS ONE 8(5): e64330. https://doi.org/10.1371/journal.pone.0064330